Organisms with evidence: Mycobacterium tuberculosis H37Rv, Rhodococcus (subgen. Prescottella) equi, Rhodococcus equi 103S, Rhodococcus sp. SQ1, Comamonas testosteroni, Saccharomyces cerevisiae, Rhodococcus jostii RHA1
Source: MetaCyc
The source copy stores no step order; order and directions below are inferred from shared metabolites.

Steps:
1. cholesterol + NAD+ <=> cholest-5-en-3-one + NADH + H+ (EC 1.1.1.145)
   enzyme: cholesterol dehydrogenase [Mycobacterium tuberculosis], encoded by hsdD (Rv1106c); located in cytosol
2. cholest-5-en-3-one => cholest-4-en-3-one (EC 5.3.3.1)
   enzyme: cholest-5-en-3-one isomerase [Mycobacterium tuberculosis], encoded by hsdD (Rv1106c); located in cytosol
   enzyme: cholestenone isomerase [Rhodococcus equi], encoded by choB (P22637)
3. cholest-4-en-3-one + H2O + an oxidized unknown electron carrier => 25-hydroxycholest-4-en-3-one + a reduced unknown electron carrier (EC 1.17.99.10)
   enzyme: cholest-4-en-3-one C25 dehydrogenase, gene not recorded
4. 25-hydroxycholest-4-en-3-one => (25R)-26-hydroxycholest-4-en-3-one
   no enzyme is linked to this step in the database
5. (25R)-26-hydroxycholest-4-en-3-one + an oxidized unknown electron carrier => (25R)-26-oxocholest-4-en-3-one + a reduced unknown electron carrier
   no enzyme is linked to this step in the database
6. (25R)-26-oxocholest-4-en-3-one + H2O + NAD+ => (25R)-3-oxocholest-4-en-26-oate + NADH + 2 H+ (EC 1.2.1.-)
   enzyme: 26-oxocholest-4-en-3-one dehydrogenase, gene not recorded
7. (25R)-3-oxocholest-4-en-26-oate [out] => (25R)-3-oxocholest-4-en-26-oate
   no enzyme is linked to this step in the database
8. (25R)-3-oxocholest-4-en-26-oate + ATP + coenzyme A => (25R)-3-oxocholest-4-en-26-oyl-CoA + AMP + diphosphate (EC 6.2.1.42)
   enzyme: (25R)-3-oxocholest-4-en-26-oate--CoA ligase [Mycobacterium tuberculosis], encoded by fadD19 (Rv3515c)
   follows step 6
9. (25R)-3-oxocholest-4-en-26-oyl-CoA <=> (25S)-3-oxocholest-4-en-26-oyl-CoA (EC 5.1.99.4)
   enzyme: (25S)-3-oxocholest-4-en-26-oyl-CoA racemase [Mycobacterium tuberculosis], encoded by mcr (Rv1143); located in cytosol
10. (25S)-3-oxocholest-4-en-26-oyl-CoA + an oxidized unknown electron carrier => 3-oxocholest-4,24-dien-26-oyl-CoA + a reduced unknown electron carrier (EC 1.3.99.-)
   enzyme: 3-oxocholest-4-en-26-oyl-CoA dehydrogenase [Mycobacterium tuberculosis], encoded by ChsE5 (Rv3505) + ChsE4 (Rv3504); cofactors: FAD
11. 3-oxocholest-4,24-dien-26-oyl-CoA + H2O => 24-hydroxy-3-oxocholest-4-en-26-oyl-CoA (EC 4.2.1.-)
   enzyme: 3-oxocholest-4,24-dien-26-oyl-CoA hydratase [Mycobacterium tuberculosis], encoded by echA19 (Rv3516)
12. 24-hydroxy-3-oxocholest-4-en-26-oyl-CoA => 22-oxocholest-4-en-3-one + propanoyl-CoA
   enzyme: 24-hydroxy-3-oxocholest-4-en-26-oyl-CoA aldolase, gene not recorded
13. 22-oxocholest-4-en-3-one + H2O + NAD+ => 3-oxochol-4-en-24-oate + NADH + 2 H+ (EC 1.2.1.-)
   enzyme: 22-oxocholest-4-en-3-one dehydrogenase, gene not recorded
14. 3-oxochol-4-en-24-oate + ATP + coenzyme A => 3-oxochol-4-en-24-oyl-CoA + AMP + diphosphate (EC 6.2.1.-)
   enzyme: 3-oxochol-4-en-24-oate:CoA ligase, gene not recorded
15. 3-oxochol-4-en-24-oyl-CoA + an oxidized unknown electron carrier => 3-oxochol-4,22-dien-24-oyl-CoA + a reduced unknown electron carrier (EC 1.3.99.-)
   enzyme: 3-oxochol-4-en-24-oyl-CoA dehydrogenase [Mycobacterium tuberculosis], encoded by ChsE3 (Rv3573c); cofactors: FAD
16. 3-oxochol-4,22-dien-24-oyl-CoA + H2O => 22-hydroxy-3-oxochol-4-en-24-oyl-CoA (EC 4.2.1.-)
   enzyme: 3-oxochol-4,22-dien-24-oyl-CoA hydratase, gene not recorded
17. 22-hydroxy-3-oxochol-4-en-24-oyl-CoA => 3,23-dioxo-23,24-bisnorchol-4-ene + acetyl-CoA
   enzyme: 22-hydroxy-3-oxocholest-4-en-24-oyl-CoA aldolase, gene not recorded
18. 3,23-dioxo-23,24-bisnorchol-4-ene + H2O + NAD+ => 3-oxo-23,24-bisnorchol-4-en-22-oate + NADH + 2 H+ (EC 1.2.1.-)
   enzyme: 3,23-dioxo-23,24-bisnorchol-4-ene dehydrogenase, gene not recorded
19. 3-oxo-23,24-bisnorchol-4-en-22-oate + ATP + coenzyme A => 3-oxo-4-pregnene-20-carboxyl-CoA + AMP + diphosphate (EC 6.2.1.-)
   enzyme: 3-oxo-23,24-bisnorchol-4-en-22-oate:CoA ligase, gene not recorded
20. 3-oxo-4-pregnene-20-carboxyl-CoA + an oxidized unknown electron carrier => 3-oxo-4,17-pregnadiene-20-carboxyl-CoA + a reduced unknown electron carrier (EC 1.3.99.-)
   enzyme: 3-oxo-23,24-bisnorchol-4-en-22-oyl-CoA dehydrogenase [Rhodococcus equi], encoded by chsE2 (E4WCW6) + chsE1 (E4WCW5)
   enzyme: 3-oxo-23,24-bisnorchol-4-en-22-oyl-CoA dehydrogenase [Mycobacterium tuberculosis], encoded by chsE2 (Rv3543c) + chsE1 (Rv3544c)
21. 3-oxo-4,17-pregnadiene-20-carboxyl-CoA + H2O => 17-hydroxy-3-oxo-4-pregnane-20-carboxyl-CoA (EC 4.2.1.-)
   enzyme: 3-oxo-23,24-bisnorchol-4,17(20)-dien-22-oyl-CoA hydratase [Rhodococcus equi], encoded by chsH2 (E4WCW8) + chsH1 (E4WCW7)
   enzyme: 3-oxo-23,24-bisnorchol-4,17(20)-dien-22-oyl-CoA hydratase [Mycobacterium tuberculosis], encoded by chsH2 (Rv3542c) + chsH1 (Rv3541c)
22. 17-hydroxy-3-oxo-4-pregnane-20-carboxyl-CoA => androst-4-ene-3,17-dione + propanoyl-CoA (EC 2.3.1.-)
   enzyme: 3-oxo-23,24-bisnorchol-4-en-17-ol-22-oyl-CoA lyase [Rhodococcus equi], encoded by ltp2 (E4WCW9)
   enzyme: 3-oxo-23,24-bisnorchol-4-en-17-ol-22-oyl-CoA lyase [Mycobacterium tuberculosis], encoded by ltp2 (Rv3540c)
23. androst-4-ene-3,17-dione + an oxidized unknown electron carrier => androsta-1,4-diene-3,17-dione + a reduced unknown electron carrier (EC 1.3.99.4)
   enzyme: androst-4-en-3,17-dione Δ1-dehydrogenase [Rhodococcus sp. SQ1], encoded by kstD1 (Q9RA02)
   enzyme: androst-4-en-3,17-dione 1-dehydrogenase [Mycobacterium tuberculosis], encoded by kstD (Rv3537); activated by 17-β-hydroxy-5-α-androstan-3-one
   enzyme: androst-4-en-3,17-dione 1-dehydrogenase [Comamonas testosteroni], encoded by tesH (Q7WSH6)
24. androsta-1,4-diene-3,17-dione + a reduced unknown electron carrier => androsta-1-ene-3,17-dione + an oxidized unknown electron carrier (EC 1.3.99.5)
   enzyme: 3-oxo-5alpha-steroid 4-dehydrogenase, gene not recorded
25. androsta-1-ene-3,17-dione + H2O => 1-hydroxyandrostan-3,17-dione
   enzyme: 3-oxo-delta1-steroid hydratase/dehydrogenase, gene not recorded
26. 1-hydroxyandrostan-3,17-dione + an oxidized unknown electron carrier => androstan-1,3,17-trione + a reduced unknown electron carrier
   enzyme: 3-oxo-delta1-steroid hydratase/dehydrogenase, gene not recorded
27. androstan-1,3,17-trione + H2O => 1,17-dioxo-2,3-seco-androstan-3-oate + H+
   no enzyme is linked to this step in the database
28. 1,17-dioxo-2,3-seco-androstan-3-oate + ATP + coenzyme A => 1,17-dioxo-2,3-seco-androstan-3-oyl-CoA + AMP + diphosphate (EC 6.2.1.-)
   enzyme: 1,17-dioxo-2,3-seco-androstan-3-oyl-CoA synthase, gene not recorded
29. 1,17-dioxo-2,3-seco-androstan-3-oyl-CoA + an oxidized unknown electron carrier => 1,17-dioxo-2,3-seco-androsta-4-en-3-oyl-CoA + a reduced unknown electron carrier (EC 1.3.99.-)
   no enzyme is linked to this step in the database
30. 1,17-dioxo-2,3-seco-androsta-4-en-3-oyl-CoA + H2O => 4-hydroxy-1,17-dioxo-2,3-seco-androstan-3-oyl-CoA (EC 4.2.1.-)
   no enzyme is linked to this step in the database
31. 4-hydroxy-1,17-dioxo-2,3-seco-androstan-3-oyl-CoA => 2,5-seco-3,4-dinorandrost-1,5,17-trione + acetyl-CoA
   no enzyme is linked to this step in the database
32. 2,5-seco-3,4-dinorandrost-1,5,17-trione => 3-[(3aS,4S,7aS)-7a-methyl-1,5-dioxo-octahydro-1H-inden-4-yl]propanoate
   no enzyme is linked to this step in the database
33. 3-[(3aS,4S,7aS)-7a-methyl-1,5-dioxo-octahydro-1H-inden-4-yl]propanoate + ATP + coenzyme A => 3-[(3aS,4S,7aS)-7a-methyl-1,5-dioxo-octahydro-1H-inden-4-yl]propanoyl-CoA + AMP + diphosphate (EC 6.2.1.41)
   enzyme: acyl-CoA synthetase [Saccharomyces cerevisiae], encoded by FAA2 (YER015W); located in peroxisomal membrane
   enzyme: 3-[(3aS,4S,7aS)-7a-methyl-1,5-dioxo-octahydro-1H-inden-4-yl]propanoyl:CoA ligase [Rhodococcus jostii], encoded by fadD3 (RHA1_ro04595)
   enzyme: 3-[(3aS,4S,7aS)-7a-methyl-1,5-dioxo-octahydro-1H-inden-4-yl]propanoyl:CoA ligase [Mycobacterium tuberculosis], encoded by fadD3 (Rv3561)
34. 3-[(3aS,4S,7aS)-7a-methyl-1,5-dioxo-octahydro-1H-inden-4-yl]propanoyl-CoA + NADPH + H+ <=> 5-hydroxy-3-[(3aS,4S,5R,7aS)-7a-methyl-1,5-dioxo-octahydro-1H-inden-4-yl]propanoyl-CoA + NADP+ (EC 1.1.1.145)
   enzyme: 3-[(3aS,4S,7aS)-7a-methyl-1,5-dioxo-octahydro-1H-inden-4-yl]propanoyl-CoA reductase [Mycobacterium tuberculosis], encoded by ipdF (Rv3559c); located in cytosol
35. 5-hydroxy-3-[(3aS,4S,5R,7aS)-7a-methyl-1,5-dioxo-octahydro-1H-inden-4-yl]propanoyl-CoA + an oxidized unknown electron carrier => (2E)-3-[(3aS,4S,5R,7aS)-5-hydroxy-7a-methyl-1-oxo-octahydro-1H-inden-4-yl]prop-2-enoyl-CoA + a reduced unknown electron carrier (EC 1.3.99.-)
   enzyme: 5-hydroxy-3-[(3aS,4S,5R,7aS)-7a-methyl-1,5-dioxo-octahydro-1H-inden-4-yl]propanoyl-CoA dehydrogenase [Rhodococcus equi], encoded by fadE30 (E4WD16)
   enzyme: 5-hydroxy-3-[(3aS,4S,5R,7aS)-7a-methyl-1,5-dioxo-octahydro-1H-inden-4-yl]propanoyl-CoA dehydrogenase [Mycobacterium tuberculosis], encoded by fadE30 (Rv3560c)
36. (2E)-3-[(3aS,4S,5R,7aS)-5-hydroxy-7a-methyl-1-oxo-octahydro-1H-inden-4-yl]prop-2-enoyl-CoA + H2O => 3-[(3aS,4S,5R,7aS)-5-hydroxy-7a-methyl-1-oxo-octahydro-1H-inden-4-yl]-3-hydroxypropanoyl-CoA (EC 4.2.1.-)
   enzyme: (2E)-3-[(3aS,4S,5R,7aS)-5-hydroxy-7a-methyl-1-oxo-octahydro-1H-inden-4-yl]prop-2-enoate hydratase, gene not recorded
37. 3-[(3aS,4S,5R,7aS)-5-hydroxy-7a-methyl-1-oxo-octahydro-1H-inden-4-yl]-3-hydroxypropanoyl-CoA + NAD+ => 3-[(3aS,4S,5R,7aS)-5-hydroxy-7a-methyl-1-oxo-octahydro-1H-inden-4-yl]-3-oxopropanoyl-CoA + NADH + H+ (EC 1.1.1.35)
   enzyme: 3-[(3aS,4S,5R,7aS)-5-hydroxy-7a-methyl-1-oxo-octahydro-1H-inden-4-yl]-3-hydroxypropanoate dehydrogenase, gene not recorded
38. 3-[(3aS,4S,5R,7aS)-5-hydroxy-7a-methyl-1-oxo-octahydro-1H-inden-4-yl]-3-oxopropanoyl-CoA + H2O => 3-[(3aS,4S,5R,7aS)-5-hydroxy-7a-methyl-1-oxo-octahydro-1H-indene-4-carboxylate + acetyl-CoA + H+
   no enzyme is linked to this step in the database
39. 3-[(3aS,4S,5R,7aS)-5-hydroxy-7a-methyl-1-oxo-octahydro-1H-indene-4-carboxylate + ATP + coenzyme A => 3-[(3aS,4S,5R,7aS)-5-hydroxy-7a-methyl-1-oxo-octahydro-1H-indene-4-carboxyl-CoA + AMP + diphosphate (EC 6.2.1.-)
   enzyme: 3aalpha-H-4alpha-carboxy-5-hydroxy-7abeta-methylhexahydro-1-indanone:CoA ligase, gene not recorded
40. 3-[(3aS,4S,5R,7aS)-5-hydroxy-7a-methyl-1-oxo-octahydro-1H-indene-4-carboxyl-CoA + NAD+ => (5R,7aS)-5-hydroxy-7a-methyl-1-oxo-3,5,6,7-tetrahydro-2H-indene-4-carboxyl-CoA + NADH + H+ (EC 1.3.1.-)
   enzyme: 3-[(3aS,4S,5R,7aS)-5-hydroxy-7a-methyl-1-oxo-octahydro-1H-indene-4-carboxyl-CoA dehydrogenase [Mycobacterium tuberculosis], encoded by ipdC (Rv3553); located in cytosol, inner membrane (sensu Actinobacteria)
41. (5R,7aS)-5-hydroxy-7a-methyl-1-oxo-3,5,6,7-tetrahydro-2H-indene-4-carboxyl-CoA + NAD+ => (5R,7aS)-7a-methyl-1,5-dioxo-3,5,6,7-tetrahydro-2H-indene-4-carboxyl-CoA + NADH + H+ (EC 1.1.1.-)
   enzyme: 5-hydroxy-7a-methyl-1-oxo-3,5,6,7-tetrahydro-2H-indene-4-carboxyl-CoA dehydrogenase [Mycobacterium tuberculosis], encoded by ipdF (Rv3559c); located in cytosol
42. (5R,7aS)-7a-methyl-1,5-dioxo-3,5,6,7-tetrahydro-2H-indene-4-carboxyl-CoA + H2O => (3R)-2-(2-carboxyethyl)-3-methyl-6-oxocyclohex-1-ene-1-carboxyl-CoA + H+ (EC 4.1.99.-)
   enzyme: (5R,7aS)-7a-methyl-1,5-dioxo-3,5,6,7-tetrahydro-2H-indene-4-carboxyl-CoA hydrolase [Mycobacterium tuberculosis], encoded by echA20 (Rv3550); located in cytosol
43. (3R)-2-(2-carboxyethyl)-3-methyl-6-oxocyclohex-1-ene-1-carboxyl-CoA + H2O => 9-carboxy-6-methyl-3,7-dioxononanoyl-CoA (EC 4.1.99.-)
   enzyme: (3R)-2-(2-carboxyethyl)-3-methyl-6-oxocyclohex-1-ene-1-carboxyl-CoA hydrolase [Mycobacterium tuberculosis], encoded by ipdB (Rv3552) + ipdA (Rv3551)
44. 9-carboxy-6-methyl-3,7-dioxononanoyl-CoA + coenzyme A => 7-carboxy-4-methyl-5-oxoheptanoyl-CoA + acetyl-CoA (EC 2.3.1.16)
   enzyme: 9-carboxy-5-methyl-4,8-dioxononanoyl-CoA thiolase [Mycobacterium tuberculosis], encoded by fadA6 (Rv3556c); located in cytosol
45. 7-carboxy-4-methyl-5-oxoheptanoyl-CoA + an oxidized electron-transfer flavoprotein + H+ => (2E)-7-carboxy-4-methyl-5-oxohept-2-enoyl-CoA + a reduced electron-transfer flavoprotein (EC 1.3.8.-)
   enzyme: 7-carboxy-5-methyl-4-oxoheptanoyl-CoA dehydrogenase [Mycobacterium tuberculosis], encoded by fadE32 (P96845); located in cytosol
46. (2E)-7-carboxy-4-methyl-5-oxohept-2-enoyl-CoA + H2O => (3R)-7-carboxy-3-hydroxy-4-methyl-5-oxoheptanoyl-CoA (EC 4.2.1.119)
   no enzyme is linked to this step in the database
47. (3R)-7-carboxy-3-hydroxy-4-methyl-5-oxoheptanoyl-CoA + NAD+ => 7-carboxy-4-methyl-3,5-dioxoheptanoyl-CoA + NADH + H+ (EC 1.1.1.35)
   no enzyme is linked to this step in the database
48. 7-carboxy-4-methyl-3,5-dioxoheptanoyl-CoA + coenzyme A => 5-carboxy-2-methyl-3-oxopentanoyl-CoA + acetyl-CoA (EC 2.3.1.16)
   no enzyme is linked to this step in the database
49. 5-carboxy-2-methyl-3-oxopentanoyl-CoA + coenzyme A => succinyl-CoA + propanoyl-CoA (EC 2.3.1.-)
   no enzyme is linked to this step in the database

Genes (26): hsdD, choB, fadD19, mcr, ChsE5, ChsE4, echA19, ChsE3, chsE2, chsE1, chsH2, chsH1, ltp2, kstD1, kstD, tesH, FAA2, fadD3, ipdF, fadE30, ipdC, echA20, ipdB, ipdA, fadA6, fadE32

Pathway name: superpathway of cholesterol degradation III (oxidase)

Identifier: PWY-8154
Pathway class: Cholesterol Degradation
Sub-pathways: cholesterol degradation to androstenedione III (anaerobic); androstenedione degradation II (anaerobic)
Expected taxonomic range: Bacteria
